Microglia autophagy in ischemic stroke: A double-edged sword
Microglia autophagy in ischemic stroke: A double-edged sword. Li Peng, et al. Front Immunol. 2022;13:1013311. PMC9708732, F3

Microglia autophagy in the regulation of inflammatory responses in ischemic stroke. Microglial autophagy bidirectionally regulates inflammatory responses and there are complex interactions between them in ischemic stroke. The downregulation of Microglial PDE1-B, GSK-3β, and the upregulation of PARP14 promote microglia autophagy and suppress inflammatory responses. The upregulation of PGC-1α promotes autophagy and mitophagy via ULK1 and inhibits the overactivation of NLRP3 inflammasome. DJ-1 activates the Atg5-Atg12-Atg16L1 complex via Sirt1 and alleviates inflammatory responses. HIF-1 regulates the expression of BNIP3, induces autophagy by disrupting the interaction of Beclin1 with Bcl-2 and suppresses microglia inflammatory cytokine overexpression during early hypoxia. Activation of autophagy via the AMPK pathway can facilitate microglia alternatively activation and exert neuroprotective effects during an inflammatory process. P2X7 receptor can activate AMPK pathways in the regulation of mitochondrial and lysosomal functions in microglia. Sestrin2 promote microglia autophagy via inhibiting mTOR pathway to attenuate microglial inflammatory response. The upregulation of TRPV1 and CTRP1 inhibit autophagy and reduces the inflammatory response. MiR-30d-5p inhibits Beclin-1 and ATG5 expression and exerts an anti-inflammatory effect. Microglial PTP1B, SphK1, and TLR4 induce autophagy and promote microglial proinflammatory activation.

Candidate Homo sapiens genes, from OCR of the figure and alias matching: TLR4, ULK1, BNIP3, ATG13, TRAF2, ATG5, ATG12, NLRP3
